Web-accessible DC pathway navigator
Signaling network of dendritic cells in response to pathogens: a community-input supported knowledgebase. Sonali Patil, et al. BMC Syst Biol. 2010;4:137-137. PMC2958907, Figure 1

Web-accessible DC pathway navigator. Snapshot of the pathway navigator that displays a selected view of the DC signaling map. Entities are clickable, such that corresponding annotations, namely the interactions in which those entities are involved, and the related PMIDs are displayed in the bottom left-hand frame. Additionally, other frames include an Interaction list, a Protein list, a Gene list, and an RNA list. Hyperlinks to the relevant NCBI Entrez Gene page(s) and DC wiki pages are also provided. A zoom rectangle located in the upper left corner of the image facilitates navigation through the pathway.

Automatic matches of the figure's words to Homo sapiens gene names (unchecked): TIRAP, RP1, AR, TRAF2, RIGI, TRA
